L-tryptophan biosynthesis in Burkholderia orbicola (strain MC0-3)

Class: Amino-acid biosynthesis

Sub-pathway: L-tryptophan from chorismate
Step 2 of 5: Anthranilate phosphoribosyltransferase, gene trpD (Bcenmc03_0504), UniProt B1JUU6, EC 2.4.2.18
  N-(5-phospho-beta-D-ribosyl)anthranilate + diphosphate = 5-phospho-alpha-D-ribose 1-diphosphate + anthranilate [RHEA:11768]
  Cofactors: Mg(2+)
  Function: Catalyzes the transfer of the phosphoribosyl group of 5-phosphorylribose-1-pyrophosphate (PRPP) to anthranilate to yield N-(5'-phosphoribosyl)-anthranilate (PRA).
  Evidence for the pathway: by sequence model
Step 4 of 5: Indole-3-glycerol phosphate synthase, gene trpC (Bcenmc03_0503), UniProt B1JUU5, EC 4.1.1.48
  1-(2-carboxyphenylamino)-1-deoxy-D-ribulose 5-phosphate + H(+) = (1S,2R)-1-C-(indol-3-yl)glycerol 3-phosphate + CO2 + H2O [RHEA:23476]
  Evidence for the pathway: by sequence model
Step 5 of 5: Tryptophan synthase alpha chain, gene trpA (Bcenmc03_3568), UniProt B1K366, EC 4.2.1.20
  (1S,2R)-1-C-(indol-3-yl)glycerol 3-phosphate + L-serine = D-glyceraldehyde 3-phosphate + L-tryptophan + H2O [RHEA:10532]
  Function: The alpha subunit is responsible for the aldol cleavage of indoleglycerol phosphate to indole and glyceraldehyde 3-phosphate.
  Evidence for the pathway: by sequence model
